Organism: Clostridium perfringens ATCC 13124
Source: RegPrecise 3
Regulator type: RNA regulatory element
Size: 1 genes in 1 operons
Method: comparative genomics reconstruction; positions are relative to the first gene's start codon

Regulated operons:
- leuS. Element: ATTAAAAGCTTTGAT... at -297 (score 138.5). Genes: leuS (CPF_0657): Leucyl-tRNA synthetase (EC 6.1.1.4).

Regulon: T-box(Leu) regulon
Biological process: Amino acid metabolism
Effector: Leu-tRNA
Regulator family: RF00230
Regulog: T-box(Leu) - Clostridiaceae
